Curated chemical-gene interactions, Comparative Toxicogenomics Database
Organism: Polypheretima elongata

The compound results in increased expression of mRNA:
- MT2 (PMID 18834958)

Compound: Cadmium (MeSH D002104)
